MNXR181277: alcohol dehydrogenase [NAD(P)+]

Reaction: NADH + H(+) + (R)-(+)-citronellal = (+)-neomenthol + NAD(+)
Mass and charge balanced.
Compounds:
- NADH (MNXM10; chebi:57945), C21H27N7O14P2, charge -2, SMILES NC(=O)C1=CN([C@@H]2O[C@H](COP(=O)([O-])OP(=O)([O-])OC[C@H]3O[C@@H](N4C=NC5=C4N=CN=C5N)[C@H](O)[C@@H]3O)[C@@H](O)[C@H]2O)C=CC1
- H(+) (MNXM1; mnx:PROTON), H, charge 1, SMILES [H+]
- (R)-(+)-citronellal (MNXM5387; chebi:299), C10H18O, charge 0, SMILES CC(C)=CCC[C@@H](C)CC=O
- (+)-neomenthol (MNXM3117; chebi:15402), C10H20O, charge 0, SMILES CC(C)[C@@H]1CC[C@@H](C)C[C@@H]1O
- NAD(+) (MNXM8; chebi:57540), C21H26N7O14P2, charge -1, SMILES NC(=O)C1=CC=C[N+]([C@@H]2O[C@H](COP(=O)([O-])OP(=O)([O-])OC[C@H]3O[C@@H](N4C=NC5=C4N=CN=C5N)[C@H](O)[C@@H]3O)[C@@H](O)[C@H]2O)=C1
EC numbers: 1.1.1.71 (alcohol dehydrogenase [NAD(P)(+)])

The same reaction in each source database:
- ModelSEED rxn35942 (alcohol dehydrogenase [NAD(P)+]; ALCOHOL-DEHYDROGENASE-NADP+-RXN.c.metaexp.CPD-12885_CPD-1905_NAD_NADH; alcohol dehydrogenase [NAD(P)]; alcohol:NAD(P)+ oxidoreductase; aldehyde reductase (NADPH/NADH); retinal reductase): NAD + (+)-Neomenthol = NADH + H+ + (R)-(+)-Citronellal
